ModelSEED biochemistry: EC 1.13.-

5 reactions.

O2 + 2,3-Bis(4-hydroxyphenyl)-1,2-propanediol => 3 H+ + 4-Hydroxybenzoate + Resacetophenone
  R06889, rxn04698; EC 1.13.-.-; KEGG R06889; not balanced as written (CI:2)
O2 + 1,2-Dihydroxy-8-methylnaphthalene => H+ + 2-Hydroxy-8-methylchromene-2-carboxylate
  R06911, rxn04720; EC 1.13.-.-; KEGG R06911
O2 + 1,2-Dihydroxy-8-carboxynaphthalene => H+ + 2-Carboxy-2-hydroxy-8-carboxychromene
  R06921, rxn04730; EC 1.13.-.-; KEGG R06921
O2 + 1,2-Dihydroxy-7-hydroxymethylnaphthalene => H+ + 2-Hydroxy-7-hydroxymethylchromene-2-carboxylate
  R06932, rxn04741; EC 1.13.-.-; KEGG R06932
O2 + 2,3-Dihydroxy-2'-carboxybiphenyl => H+ + 2-Hydroxy-6-oxo-6-(2-carboxyphenyl)-hexa-2,4-dienoate
  R07801, rxn07608; EC 1.13.-.-; KEGG R07801